1,3,5,8-tetrahydroxy-2,4-bis(3-methyl-2-butenyl)xanthone
Homo sapiens, Comparative Toxicogenomics Database, MeSH C000605798

Effects on cell and tissue processes:
- 1,3,5,8-tetrahydroxy-2,4-bis(3-methyl-2-butenyl)xanthone results in decreased cellular metabolic process, in MDA-MB-231 Cells (PMID 32691623)
- 1,3,5,8-tetrahydroxy-2,4-bis(3-methyl-2-butenyl)xanthone results in decreased cellular metabolic process, in Prostate, Cell Line, Tumor (PMID 32691623)
